Ligand: compound 2i [PMID: 23245752]
Type: synthetic organic

Targets:
CoV 3C-like (main) protease (inhibitor, inhibition; pIC50 7.0; sars-cov-2; PMID 34271072)
CoV 3C-like (main) protease (inhibitor, inhibition; pIC50 5.8; sars-cov; PMID 23245752)